Bordbar2011_TissueSpecific-Hepatocyte_MetabolicNetwork (BioModels MODEL1111070001): Histidine Metabolism
Organism: Homo sapiens
2 reactions and 2 genes.

- H2O + Urocanate -> 4-Imidazolone-5-propanoate in the cytoplasm. urocanase (EC 4.2.1.49), encoded by NM_144639.1.
- 4-Imidazolone-5-propanoate + H2O -> N-Formimidoyl-L-glutamate in the cytoplasm. imidazolonepropionase (EC 3.5.2, 3.5.2.7), encoded by NM_152435.1.

Genes: NM_152435.1, NM_144639.1